Pathway figure: Proposed mechanisms for crosstalk between AR and GDNF signaling and inhibition of prostate development by RET-mediated GDNF signaling
Paper: RET-mediated glial cell line-derived neurotrophic factor signaling inhibits mouse prostate development. Hyun-Jung Park, et al. Development. 2017 Jun 15;144(12):2282-2293. PMC5482989, F7
Possible Homo sapiens genes, matched automatically to the figure's text: GFRA1, GDNF, AR, RET

Caption: Proposed mechanisms for crosstalk between AR and GDNF signaling and inhibition of prostate development by RET-mediated GDNF signaling. In androgen-induced prostate development, AR signaling in the UrM orchestrates prostate development by regulating expression of morphoregulatory proteins, such as GDNF and GFRα1. With regard to crosstalk between AR and GDNF signaling, we propose that reciprocal downregulation of AR and GDNF signaling may tune prostate development. AR-mediated transcriptional regulation of GDNF and GFRα1 in the UrM may serve to downregulate GDNF signaling in the developing prostate because RET-mediated GDNF signaling is a negative regulator of PrE proliferation and cytodifferentiation. In the UrM, GDNF binds and activates the GFRα1/RET co-receptor complex, and subsequent RET-mediated signaling activates the MEK-ERK pathway, which leads to increases in RET expression and proliferation of UrM cells, including inductive VMP cells. In addition, we propose that crosstalk between RET-mediated GDNF signaling and AR signaling in the inductive UrM may decrease AR signaling and alter expression of a putative paracrine signal, thus interfering with AR-induced proliferation and cytodifferentiation of PrE cells. In the PrE and UrE, which lack RET expression, GDNF may bind and activate another co-receptor complex consisting of GFRα1 and a putative co-receptor signaling component (coRSC). RET-independent signaling increases proliferation of UrE cells.
